L-arginine biosynthesis in Bacillus amyloliquefaciens (Bacillus velezensis)

Class: Amino-acid biosynthesis

Sub-pathway: L-ornithine and N-acetyl-L-glutamate from L-glutamate and N(2)-acetyl-L-ornithine (cyclic)
Step 1 of 1: Arginine biosynthesis bifunctional protein ArgJ, gene argJ, UniProt Q9ZJ14, EC 2.3.1.35, 2.3.1.1
  N(2)-acetyl-L-ornithine + L-glutamate = N-acetyl-L-glutamate + L-ornithine [RHEA:15349]
  L-glutamate + acetyl-CoA = N-acetyl-L-glutamate + CoA + H(+) [RHEA:24292]
  Regulation: Feedback inhibition by L-arginine.
  Location: Cytoplasm
  Function: Catalyzes two activities which are involved in the cyclic version of arginine biosynthesis: the synthesis of N-acetylglutamate from glutamate and acetyl-CoA as the acetyl donor, and of ornithine by transacetylation between N(2)-acetylornithine and glutamate.
  Evidence for the pathway: by sequence model

Sub-pathway: N(2)-acetyl-L-ornithine from L-glutamate
Step 1 of 4: Arginine biosynthesis bifunctional protein ArgJ, gene argJ, UniProt Q9ZJ14, EC 2.3.1.35, 2.3.1.1
  N(2)-acetyl-L-ornithine + L-glutamate = N-acetyl-L-glutamate + L-ornithine [RHEA:15349]
  L-glutamate + acetyl-CoA = N-acetyl-L-glutamate + CoA + H(+) [RHEA:24292]
  Regulation: Feedback inhibition by L-arginine.
  Location: Cytoplasm
  Function: Catalyzes two activities which are involved in the cyclic version of arginine biosynthesis: the synthesis of N-acetylglutamate from glutamate and acetyl-CoA as the acetyl donor, and of ornithine by transacetylation between N(2)-acetylornithine and glutamate.
  Evidence for the pathway: by sequence model
Step 2 of 4: Acetylglutamate kinase, gene argB, UniProt P68728, EC 2.7.2.8
  N-acetyl-L-glutamate + ATP = N-acetyl-L-glutamyl 5-phosphate + ADP [RHEA:14629]
  Location: Cytoplasm
  Evidence for the pathway: by sequence model
Step 3 of 4: N-acetyl-gamma-glutamyl-phosphate reductase, gene argC, UniProt Q846B4, EC 1.2.1.38
  N-acetyl-L-glutamate 5-semialdehyde + phosphate + NADP(+) = N-acetyl-L-glutamyl 5-phosphate + NADPH + H(+) [RHEA:21588]
  Location: Cytoplasm
  Evidence for the pathway: by sequence model
Step 4 of 4: Acetylornithine aminotransferase, gene argD, UniProt Q9ZJ10, EC 2.6.1.11
  N(2)-acetyl-L-ornithine + 2-oxoglutarate = N-acetyl-L-glutamate 5-semialdehyde + L-glutamate [RHEA:18049]
  Cofactors: pyridoxal 5'-phosphate
  Location: Cytoplasm
  Evidence for the pathway: by similarity
